Endosomal SNARE complex PEP12-VTI1-TLG1-SNC2
Organism: Saccharomyces cerevisiae S288C
Complex Portal accession: CPX-5462
Assembly: Heterotetramer

SNARE complex required for transport from the Golgi to endosomes. Mediates membrane fusion through the spontaneous assembly of four complementary SNARE (soluble N-ethylmaleimide-sensitive factor attachment protein receptors) motifs. SNAREs bind to each other in-trans, that is, with SNAREs anchored in each apposed tethered membrane. The assembly process leads to a tight connection between the linked membranes and initiates membrane fusion.

Properties: When interacting sets of SNAREs are combined, the SNARE motifs spontaneously associate to form elongated coiled coils of four intertwined, parallel alpha-helices (a SNAREpin), with each helix being provided by a different SNARE motif. The centre of the bundle contains 16 stacked layers of interacting side chains. These layers are largely hydrophobic, except for a central 0 layer that contains three highly conserved glutamine (Q) residues and one highly conserved arginine (R) residue. SNARE motifs are classified into Qa-, Qb-, Qc- and R-SNAREs and the hetero-oligomeric SNARE complexes that drive membrane fusion require that each parallel four-helix bundles is invariant and contains one each of the Qa-, Qb-, Qc- and R-SNAREs.

Gene Ontology: Golgi to endosome transport (GO:0006895); Golgi vesicle fusion to target membrane (GO:0048210); endosome membrane (GO:0010008); Golgi membrane (GO:0000139); intracellular protein transport (GO:0006886); SNARE complex (GO:0031201)

Components:
- PEP12 (Syntaxin PEP12, UniProt P32854), 1 copy
- SNC2 (Synaptobrevin homolog 2, UniProt P33328), 1 copy
- TLG1 (t-SNARE affecting a late Golgi compartment protein 1, UniProt Q03322), 1 copy
- VTI1 (t-SNARE VTI1, UniProt Q04338), 1 copy

Evidence: biological system reconstruction evidence based on inference from background scientific knowledge used in manual assertion (ECO:0005547)
References: PMID 20521906, PMID 12453154, PMID 16912714, PMID 24119662